Pathway figure: Synthesis and metabolism of glutathione including trans-sulfuration pathway
Paper: Pro-oxidant shift in glutathione redox state during aging. Igor Rebrin, et al. Adv Drug Deliv Rev. ;60(13-14):1545-1552. PMC2585506, Figure 3
